L-threonine degradation III (to methylglyoxal) (MetaCyc pathway; reactions matched in BKMS-react)

- L-threonine 3-dehydrogenase (EC 1.1.1.103) [Mus musculus Tdh; Escherichia coli K-12 yiaY, tdh; Bacillus subtilis subsp. subtilis str. 168 tdh]: L-threonine + NAD+ = L-2-amino-3-oxobutanoate + NADH + H+
   note: natural substrates
   ids: KEGG R01465; MetaCyc THREODEHYD-RXN; SABIO-RK 1641; BRENDA BR29169
-  (EC SPONTANEOUS); spontaneous reaction (EC 0.0.0.0); 3-hydroxy acid dehydrogenase (EC 1.1.1.381) [Saccharomyces cerevisiae S288C YMR226C; Escherichia coli K-12 ydfG]: L-2-amino-3-oxobutanoate = aminoacetone + CO2
   note: spontaneous   second step of two-step reaction (see R10852, R10851+R03758); natural substrates
   ids: KEGG R03758; MetaCyc THREOSPON-RXN; BRENDA BR51333
- primary-amine oxidase (EC 1.4.3.21) [Homo sapiens AOC2, AOC3, MAOA, MAOB; Mus musculus Aoc2, Aoc3, Maoa, Maob; Escherichia coli K-12 tynA; Arabidopsis thaliana At1g31672, AO1, CuAOalpha2, CuAOalpha3, CuAOgamma1, CuAOgamma2, CuAOzeta]; monoamine oxidase (EC 1.4.3.4) [Homo sapiens MAOA, MAOB; Mus musculus Maoa, Maob]: aminoacetone + H2O + O2 = methylglyoxal + NH3 + H2O2
   note: natural substrates
   ids: KEGG R02529; MetaCyc AMACETOXID-RXN; BRENDA BS407108
Gene names in square brackets are Swiss-Prot proteins with that EC number.